Type: chemical
Organism: Homo sapiens

Targets:
- [this chemical] down-regulates the activity of ACE by chemical inhibition. PMID 16407508

Regulator: benazepril
Identifier: CHEBI:3011